Mathematically modelled pathway from SPGN excitation to smooth muscle cell activation
Modelling the vascular response to sympathetic postganglionic nerve activity. Linford J.B. Briant, et al. J Theor Biol. 2015 Apr 21;371:102-116. PMC4386929, Fig. 1

The mathematically modelled pathway from SPGN excitation to smooth muscle cell activation. The mathematically modelled pathway from SPGN excitation to smooth muscle cell activation. (A) The model of a SPGN from . Action potentials propagate down the SPGN axon to the postganglionic terminal. (B) This activates IL and IN, triggering the influx of calcium into the postganglionic terminal, increasing . Four molecules of intracellular calcium bind to a fusion protein, activating it (FA). Once activated, the fusion protein can bind to, and consequently activate, a vesicle V. The activated vesicles, VA, are assumed to be pre-docked to the synaptic membrane; once activated, it immediately releases its NA contents into the cleft. (C1) Released noradrenaline activates α1Rs on the SMC membrane, activating a G-protein (G). This G-protein, drives the hydrolysis of PIP2. Hydrolysed PIP2 cleaves to form IP3, which activates an IP3R located on the membrane of the SR. Activation of this receptor causes an efflux of Ca2+ from the SR (JIP3), increasing . These receptors also have inactivation and activation sites for . Fluxes of Ca2+ across the SR membrane also exist due to leakage (Jleak) and calcium pumps (Jpump). (C2) The intra-SMC matrix contains actin (A) and myosin (M) filaments. At rest these filaments are in a detached state, . When the myosin heads are phosphorylated by calcium (MP), they able to attach to the actin filaments, yielding the state AMP—a cross-bridge. This cross-bridge can then conduct a ‘power stroke’, sliding the actin filament and producing a contractile force.
